Receptor: CD300C
Organism: Homo sapiens
Protein name: CMRF35-like molecule 6

Ligands in cell-cell communication lists:
NTNG1 (Netrin-G1): listed by NicheNet v2
PTPRO (Receptor-type tyrosine-protein phosphatase O): listed by Cellinker (via LIANA)